A drug

Properties:
Formula: C49H55FN10O7S
Exact mass: 946.396
Mol weight: 947.0872

Efficacy:
Antiviral, NS5A inhibitor

Targets:
HCV NS5A

Pathways of the targets:
Hepatitis C (ko05160)

Class:
Antiviral
DG03198  Anti-HCV agent
DG01999  HCV NS5A inhibitor

This drug is Ruzasvir (USAN/INN).
KEGG drug D11217

Classification:
Drug groups > Antiviral > DG03198  Anti-HCV agent > DG01999  HCV NS5A inhibitor
Antimicrobials > Antivirals > Genome replication inhibitor > HCV NS5A/NS5B inhibitor

Cross-references:
CAS: 1613081-64-3
PubChem: 384585195
